SdaR regulon
Salmonella typhimurium LT2, RegPrecise 3

Biological process: Glucarate utilization; Galactarate utilization
Effector: Glycerate
Regulator family: SdaR
Regulator locus tag: STM0210
Regulog: SdaR - Enterobacteriales
Regulator type: Transcription factor
Regulation mode: activator
Size: 9 genes in 4 operons
Method: comparative genomics reconstruction; positions are relative to the first gene's start codon

Regulated operons:
- sdaR. Site: TTTTGTGCATTTGCACAATG at -71 (score 5.8). Genes: sdaR (STM0210): Glycerate-responsive transcriptional regulator for hexarate utilization, SdaR family.
- garL-garR-garK. Sites: TCATGGGCGTATGCTCAAAA at -316 (score 5.1); TAATGAGCGTTTGCACAATG at -273 (score 4.8). Genes: garL (STM3249): 2-dehydro-3-deoxyglucarate aldolase (EC 4.1.2.20); garR (STM3248): 2-hydroxy-3-oxopropionate reductase (EC 1.1.1.60); garK (STM3247): Glycerate kinase (EC 2.7.1.31).
- gudP-gudX-gudD-garK. Site: CTTTGTGCATATGCCCGCAA at -376 (score 5.5). Genes: gudP (STM2962): D-glucarate permease, MFS family; gudX (STM2961): Glucarate dehydratase related protein (EC 4.2.1.-); gudD (STM2960): Glucarate dehydratase (EC 4.2.1.40); garK (STM2959): Glycerate kinase (EC 2.7.1.31).
- garD. Sites: CATTGTGCAAACGCTCATTA at -276 (score 4.8); TTTTGAGCATACGCCCATGA at -233 (score 5.1). Genes: garD (STM3250): D-galactarate dehydratase (EC 4.2.1.42).
